A KEGG ortholog group

## Pathways
  beta-Lactam resistance (map01501)

## Modules
  Multidrug resistance, efflux pump AdeABC (M00649)

## Functional classification
  KEGG Orthology (KO) > Brite Hierarchies > Protein families: signaling and cellular processes > Two-component system
  KEGG Orthology (KO) > Brite Hierarchies > Protein families: signaling and cellular processes > Antimicrobial resistance genes
  Two-component system > OmpR family > AdeS-AdeR
  Antimicrobial resistance genes > Gene sets > Multipdrug resistance modules > Multidrug resistance, efflux pump AdeABC

This ortholog is two-component system, OmpR family, response regulator AdeR.
KEGG ortholog K18144
Symbol: adeR

## Cross-references
  COG: COG0745
  GO: 0000156

## References
  Lopes BS and Amyes SG. Insertion sequence disruption of adeR and ciprofloxacin resistance caused by efflux pumps and gyrA and parC mutations in Acinetobacter baumannii. Int J Antimicrob Agents 41:117-21 (2013) doi:10.1016/j.ijantimicag.2012.08.012
